Caption: Schematic model of the dengue virus (DENV) life cycle. DENV particles bind to host cell factors and then enter the cell by clathrin-mediated endocytosis. After trafficking to endosomal compartments, envelope protein-mediated fusion of viral and cellular membranes occurs with changes in pH, allowing disassembly of the virus particles and release of single-stranded viral RNA into the cytoplasm, where translation occurs. The viral RNA is then translated to a polyprotein, which is processed by host cellular and viral proteases. Nonstructural (NS) proteins then replicate the viral RNA. Viral particle assembly occurs on the membrane of the endoplasmic reticulum (ER), and particles then bud into the ER as immature virus particles. During egress of the progeny virus particle through the secretory pathway, pre-membrane (prM) protein is cleaved by the cellular serine protease furin. Mature virus particles are released into the extracellular space. The red inset indicates the putative membrane topology of the viral proteins. TGN: trans-Golgi network.
Paper: Dengue Virus Reporter Replicon is a Valuable Tool for Antiviral Drug Discovery and Analysis of Virus Replication Mechanisms. Fumihiro Kato, et al. Viruses. 2016 May;8(5):122. PMC4885077, F1
Pathway figure: Schematic model of the dengue virus (DENV) life cycle
